Target: hsa-miR-23a-3p
Organism: Homo sapiens
Identifier: MIMAT0000078

Regulation collected from pathway and interaction resources:
1. MYC (Myc proto-oncogene protein) inhibits (majority of sources) or activates hsa-miR-23a-3p [TransmiR; PMID 19219026, 23649631, 25519956]
2. GATA1 (Erythroid transcription factor) induces transcription of hsa-miR-23a-3p [TransmiR; PMID 23420868, 24049083]
3. NFATC3 (Nuclear factor of activated T-cells, cytoplasmic 3) induces transcription of hsa-miR-23a-3p [TransmiR; PMID 19574461, 23929433]
4. CREB1 (Cyclic AMP-responsive element-binding protein 1) induces transcription of hsa-miR-23a-3p [TransmiR; PMID 23019365]
5. EGR1 (Early growth response protein 1) regulates transcription of hsa-miR-23a-3p [TransmiR; PMID 20811575]
6. EPAS1 (Endothelial PAS domain-containing protein 1) induces transcription of hsa-miR-23a-3p [TransmiR; PMID 24517586]
7. EZH2 (Histone-lysine N-methyltransferase EZH2) represses transcription of hsa-miR-23a-3p [TransmiR; PMID 25648270]
8. FOS (Protein c-Fos) induces transcription of hsa-miR-23a-3p [TransmiR; PMID 23929433]
9. GATA2 (Endothelial transcription factor GATA-2) represses transcription of hsa-miR-23a-3p [TransmiR; PMID 24049083]
10. HIF1A (Hypoxia-inducible factor 1-alpha) induces transcription of hsa-miR-23a-3p [TransmiR; PMID 24517586]
11. JUN (Transcription factor Jun) induces transcription of hsa-miR-23a-3p [TransmiR; PMID 23929433]
12. KLF3 (Krueppel-like factor 3) represses transcription of hsa-miR-23a-3p [TransmiR; PMID 23918807]
13. KMT2A (Histone-lysine N-methyltransferase 2A) induces transcription of hsa-miR-23a-3p [TransmiR; PMID 24824656]
14. MEF2A (Myocyte-specific enhancer factor 2A) induces transcription of hsa-miR-23a-3p [TransmiR; PMID 26870816]
15. MEN1 (Menin) induces transcription of hsa-miR-23a-3p [TransmiR; PMID 24824656]
16. RELA (Transcription factor p65) induces transcription of hsa-miR-23a-3p [TransmiR; PMID 26378023]
17. RUNX1 (Runt-related transcription factor 1) represses transcription of hsa-miR-23a-3p [TransmiR; PMID 19826043]
18. RUNX2 (Runt-related transcription factor 2) represses transcription of hsa-miR-23a-3p [TransmiR; PMID 20980664]
19. SON (Protein SON) represses transcription of hsa-miR-23a-3p [TransmiR; PMID 23322776]
20. SP1 (Transcription factor Sp1) induces transcription of hsa-miR-23a-3p [TransmiR; PMID 27099864]
21. SPI1 (Transcription factor PU.1) induces transcription of hsa-miR-23a-3p [TransmiR; PMID 20399246]
22. TGFB1 (Transforming growth factor beta-1 proprotein) induces transcription of hsa-miR-23a-3p [TransmiR; PMID 18508316]
23. ZIC1 (Zinc finger protein ZIC 1) represses transcription of hsa-miR-23a-3p [TransmiR; PMID 24457242]